Organism: Tropheryma whipplei (strain TW08/27) (Whipple's bacillus)

Sub-pathway: 5-aminolevulinate from L-glutamyl-tRNA(Glu)
Step 1 of 2: Glutamyl-tRNA reductase, gene hemA (TW750), UniProt Q83H91, EC 1.2.1.70
  (S)-4-amino-5-oxopentanoate + tRNA(Glu) + NADP(+) = L-glutamyl-tRNA(Glu) + NADPH + H(+) [RHEA:12344]
  Evidence for the pathway: by sequence model
Step 2 of 2: Glutamate-1-semialdehyde 2,1-aminomutase, gene hemL (TW743), UniProt Q83H98, EC 5.4.3.8
  (S)-4-amino-5-oxopentanoate = 5-aminolevulinate [RHEA:14265]
  Cofactors: pyridoxal 5'-phosphate
  Location: Cytoplasm
  Evidence for the pathway: by sequence model

Sub-pathway: coproporphyrinogen-III from 5-aminolevulinate
Step 4 of 4: Uroporphyrinogen decarboxylase, gene hemE (TW749), UniProt Q83H92, EC 4.1.1.37
  uroporphyrinogen III + 4 H(+) = coproporphyrinogen III + 4 CO2 [RHEA:19865]
  Location: Cytoplasm
  Evidence for the pathway: by sequence model

Pathway: protoporphyrin-IX biosynthesis (porphyrin-containing compound metabolism) in Tropheryma whipplei (strain TW08/27) (Whipple's bacillus).
